Organism: Drosophila melanogaster

Components:
Cap-G (UniProt A1Z987)
SMC2 (UniProt Q7KK96)
glu (UniProt Q9V3A7)
Cap-D2 (UniProt Q9VAJ1)
barr (UniProt Q9VIP9)

Evidence: biological system reconstruction evidence based on inference from background scientific knowledge used in manual assertion (ECO:0005547)
References: PMID 22855829, PMID 14532007, PMID 34669718, PMID 21923481

Complex: Condensin I complex
Complex Portal accession: CPX-2813

Involved in chromosome condensation and segregation, both in meiosis and mitosis. Assembles in alternating pattern with Condensin II (CPX-2814) complex along metaphase chromosomes with fully resolved sister chromatids. Also affects nuclear architecture and chromosome stability during interphase. Defects in Condensin complexes lead to anaphase bridges and apoptosis. In meiosis, only stably associates with chromosomes after anaphase I.

Properties: The structural subunits SMC2 and glu are common to both Condensin complexes and interact with the chromosomes. They are long proteins containing a flexible hinge in their center that allows their N- and C- termini to interact and form a head domain. The hinge domains of both subunits interact constitutionally while the head domains interact in an ATP-dependent manner. The regulatory subunits are specific to Condensin I and II and bind the SMC subunits at their head domains.

Gene Ontology: condensin complex (GO:0000796); condensed nuclear chromosome (GO:0000794); ATP binding (GO:0005524); ATP hydrolysis activity (GO:0016887); positive regulation of chromosome segregation (GO:0051984); positive regulation of chromosome separation (GO:1905820); positive regulation of chromosome condensation (GO:1905821)